ZNF574: innate immunity interactions
Curated in InnateDB. Organism: Homo sapiens.

- APP interacts with ZNF574 (physical association). protein array, PMID 21832049